Organism: Homo sapiens
Type: enzyme
Location: Cell membrane; Multi-pass membrane protein
General function: Involved in G-protein coupled receptor protein signaling pathway
Specific function: Receptor for the lysosphingolipid sphingosine 1- phosphate (S1P). S1P is a bioactive lysophospholipid that elicits diverse physiological effect on most types of cells and tissues. Is coupled to both the G(i/0)alpha and G(12) subclass of heteromeric G-proteins. May play a regulatory role in the transformation of radial glial cells into astrocytes and may affect proliferative activity of these cells
Domains: 7tm_1 (PF00001)

## Associated metabolites
Sphingosine

## Gene Ontology
Component: cell part; integral to membrane; intrinsic to membrane; membrane part
Function: g-protein coupled receptor activity; bioactive lipid receptor activity; lysosphingolipid and lysophosphatidic acid receptor activity; signal transducer activity; receptor activity; transmembrane receptor activity; molecular transducer activity
Process: g-protein coupled receptor protein signaling pathway; cell surface receptor linked signaling pathway; signaling pathway; signaling

## References
PMID 14702039, PMID 15489334, PMID 15057824, PMID 12044878, PMID 12427546, PMID 11705398, PMID 12234605, PMID 15530552

Protein: Sphingosine 1-phosphate receptor 5 (gene S1PR5, UniProt Q9H228, HMDBP02770, locus 19p13.2); also called Endothelial differentiation G-protein-coupled receptor 8, S1P receptor 5, S1P receptor Edg-8, S1P5, Sphingosine 1-phosphate receptor Edg-8